# hsa-miR-135a-5p

Organism: Homo sapiens
Source: DIANA-TarBase

Experimentally supported targets (71):
ANP32E, AP5M1, API5, APP, ATXN7L1, BMPR2, C11orf24, CD46, CFLAR, DCP2, DUT, EIF5, EPB41L2, FBF1, FKBP1A, GPRASP1, GRHL2, GRK3, HNRNPD, JMJD1C, KLF9, KMT5C, KXD1, LRPPRC, LSM11,
MAPRE2, MERTK, MIER3, MRNIP, MRTFB, MTDH, MTREX, NAV1, OTUD4, PARVA, PBDC1, PFKM, PHLPP1, PIK3C2B, PSME4, RBMXL1, RNGTT, RP11-407N17.3, RPL36AL, RRBP1, SLC39A10, SLC7A2, SMAD5, SNX1, SSR2,
STAT6, SUPT16H, TBC1D4, TET2, THBS1, TRPC1, TXNIP, UBAP1, USP15, VAMP2, VLDLR, VPS8, WASF2, YWHAG, ZDHHC18, ZFY, ZNF12, ZNF217, ZNF441, ZNF596, ZNF91
